Reaction: 1,2-diacyl-sn-glycerol 3-phosphate (MNXM1107828) + ACP (MNXM740696) = 1-Acyl-sn-glycerol 3-phosphate (MNXM728511) + generic acyl-acp for phospholipids (MNXM8641)
Not balanced or not checked.
Compounds:
- 1,2-diacyl-sn-glycerol 3-phosphate (MNXM1107828; seedM:cpd11422), C5H5O8P*2, charge -2, SMILES [*]C(=O)OCC(COP(=O)([O-])[O-])OC([*])=O
- ACP (MNXM740696; seedM:cpd11493)
- 1-Acyl-sn-glycerol 3-phosphate (MNXM728511; seedM:cpd00517), C4H6O7P*, charge -2, SMILES [*]C(=O)OC[C@@H](O)COP(=O)([O-])[O-]
- generic acyl-acp for phospholipids (MNXM8641; seedM:cpd16596)

The same reaction in each source database:
- ModelSEED: 1-Acyl-sn-glycerol 3-phosphate + generic acyl-acp for phospholipids = 1,2-diacyl-sn-glycerol 3-phosphate + ACP

Names: glycerol-3-phosphate acyltransferase; 1-ACYLGLYCEROL-3-P-ACYLTRANSFER-PL-RXN

Source identifiers: ModelSEED rxn12337
MetaNetX MNXR136913
